# Nceh1 (Neutral cholesterol ester hydrolase 1, Q8BLF1), Mus musculus

Lipid metabolism enzyme curated in SwissLipids (SLP:000000319). Curated reactions: 2.

1. H2O + (9Z-octadecenoyl)-cholesterol => H+ + cholesterol + (9Z)-octadecenoate (RHEA:33876)
2. 1-O-hexadecyl-2-acetyl-sn-glycerol + H2O => 1-O-hexadecyl-sn-glycerol + H+ + acetate (RHEA:38564)